Peptidoglycan recycling in Escherichia coli O9:H4 (strain HS)

Class: Cell wall biogenesis

Member: Anhydro-N-acetylmuramic acid kinase, gene anmK (EcHS_A1716), UniProt A8A0I3, EC 2.7.1.170
  1,6-anhydro-N-acetyl-beta-muramate + ATP + H2O = N-acetyl-D-muramate 6-phosphate + ADP + H(+) [RHEA:24952]
  Evidence for the pathway: by sequence model
Member: N-acetylmuramic acid 6-phosphate etherase, gene murQ (EcHS_A2564), UniProt A8A2S5, EC 4.2.1.126
  N-acetyl-D-muramate 6-phosphate + H2O = N-acetyl-D-glucosamine 6-phosphate + (R)-lactate [RHEA:26410]
  Evidence for the pathway: by sequence model
Member: N-acetyl-D-glucosamine kinase, gene nagK (EcHS_A1241), UniProt A7ZZ76, EC 2.7.1.59
  N-acetyl-D-glucosamine + ATP = N-acetyl-D-glucosamine 6-phosphate + ADP + H(+) [RHEA:17417]
  Function: Catalyzes the phosphorylation of N-acetyl-D-glucosamine (GlcNAc) derived from cell-wall degradation, yielding GlcNAc-6-P.
  Evidence for the pathway: by sequence model
Member: Beta-hexosaminidase, gene nagZ (EcHS_A1230), UniProt A7ZZ65, EC 3.2.1.52
  Hydrolysis of terminal non-reducing N-acetyl-D-hexosamine residues in N-acetyl-beta-D-hexosaminides.
  Location: Cytoplasm
  Function: Plays a role in peptidoglycan recycling by cleaving the terminal beta-1,4-linked N-acetylglucosamine (GlcNAc) from peptide-linked peptidoglycan fragments, giving rise to free GlcNAc, anhydro-N-acetylmuramic acid and anhydro-N-acetylmuramic acid-linked peptides.
  Evidence for the pathway: by sequence model
